Phosphate Suppression of Arbuscular Mycorrhizal Symbiosis Involves Gibberellic Acid Signaling
Phosphate Suppression of Arbuscular Mycorrhizal Symbiosis Involves Gibberellic Acid Signaling. Eva Nouri, et al. Plant Cell Physiol. 2021 Jun;62(6):959-970. PMC8504448, F7

Model for the role of the GA pathway in regulation of AM symbiosis by phosphate. Schematic representation of GA function in AM symbiosis based on gene expression patterns and effects of GA3 and Pi on AM symbiosis. Promoting (arrows) and inhibiting (blocks) actions of AM fungi, phosphate (Pi) and GA3 are indicated on GA biosynthesis, GA inactivation by GA2ox; on the induction of AM-related genes (RAM1, RAM2, STR and PT4); and ultimately on functional symbiosis (represented by an arbuscule). GA acts by negative feedback onto GA biosynthesis, feed-forward activation of GA2ox, and by transient induction of AM-related genes (arrow with asterisk). Inhibitory action of GA onto AM symbiosis through the canonical DELLA pathway ultimately counteracts the transient induction of AM-related genes and leads to inhibition of AM symbiosis. Thick arrows exerted by AM fungi indicate the strong induction of GA2ox genes and AM-related genes in the functional symbiosis (see ). Dashed arrows represent multistep pathways.
